Automatic matches of the figure's words to Homo sapiens gene names (unchecked): TSC1, TSC2, PTEN

Caption: Main signaling pathways regulating autophagy. Autophagy is regulated by the adenosine monophosphate-activated protein kinase (AMPK) and PI3K/AKT pathways, which converge at mammalian target of rapamycin (mTOR) that functions as a negative regulator of autophagy. AMPK inhibits mTOR by phosphorylating tuberous sclerosis complex (TSC), and consequently inducing autophagy. PI3K/AKT pathway inactivates TSC, phosphorylates mTOR, and then blocks autophagy activity, while PTEN acts as a brake upstream of Akt. Original elements used in this diagram are from Servier Medical Art (http://smart.servier.com/). AMPK: Adenosine monophosphate-activated protein kinase; mTOR: Mammalian target of rapamycin; TSC: Tuberous sclerosis complex.
Paper: Autophagy in fate determination of mesenchymal stem cells and bone remodeling. Xiao-Dan Chen, et al. World J Stem Cells. 2020 Aug 26;12(8):776-786. PMC7477662, Figure 1
Pathway figure: Main signaling pathways regulating autophagy
